Source: MiMeDB, the Microbial Metabolites Database

## Reactions (main precursor => main product)
CL(10:0/14:1(11Z)/20:1(13Z)/22:1(11Z)) => 2-MLCL(10:0/0:0/20:1(13Z)/22:1(11Z)); enzyme: Cardiolipin-specific deacylase 1, mitochondrial; found in 2 microbes; source RHEA
CL(10:0/14:1(11Z)/20:1(13Z)/22:1(9Z)) => 2-MLCL(10:0/0:0/20:1(13Z)/22:1(9Z)); enzyme: Cardiolipin-specific deacylase 1, mitochondrial; found in 2 microbes; source RHEA
CL(10:0/14:1(11Z)/20:1(13Z)/24:0) => 2-MLCL(10:0/0:0/20:1(13Z)/24:0); enzyme: Cardiolipin-specific deacylase 1, mitochondrial; found in 2 microbes, among them Saccharomyces cerevisiae, Schizosaccharomyces pombe; source RHEA
CL(10:0/14:1(11Z)/20:1(13Z)/24:1(11Z)) => 2-MLCL(10:0/0:0/20:1(13Z)/24:1(11Z)); enzyme: Cardiolipin-specific deacylase 1, mitochondrial; found in 2 microbes, among them Saccharomyces cerevisiae, Schizosaccharomyces pombe; source RHEA
CL(10:0/14:1(11Z)/20:1(13Z)/24:1(9Z)) => 2-MLCL(10:0/0:0/20:1(13Z)/24:1(9Z)); enzyme: Cardiolipin-specific deacylase 1, mitochondrial; found in 2 microbes, among them Saccharomyces cerevisiae, Schizosaccharomyces pombe; source RHEA
CL(10:0/14:1(11Z)/20:1(13Z)/26:0) => 2-MLCL(10:0/0:0/20:1(13Z)/26:0); enzyme: Cardiolipin-specific deacylase 1, mitochondrial; found in 2 microbes, among them Saccharomyces cerevisiae, Schizosaccharomyces pombe; source RHEA
CL(10:0/14:1(11Z)/20:1(13Z)/26:1(11Z)) => 2-MLCL(10:0/0:0/20:1(13Z)/26:1(11Z)); enzyme: Cardiolipin-specific deacylase 1, mitochondrial; found in 2 microbes, among them Saccharomyces cerevisiae, Schizosaccharomyces pombe; source RHEA
CL(10:0/14:1(11Z)/22:1(9Z)/24:0) => 2-MLCL(10:0/0:0/22:1(9Z)/24:0); enzyme: Cardiolipin-specific deacylase 1, mitochondrial; found in 2 microbes, among them Saccharomyces cerevisiae, Schizosaccharomyces pombe; source RHEA
CL(10:0/14:1(11Z)/22:1(9Z)/24:1(11Z)) => 2-MLCL(10:0/0:0/22:1(9Z)/24:1(11Z)); enzyme: Cardiolipin-specific deacylase 1, mitochondrial; found in 2 microbes, among them Saccharomyces cerevisiae, Schizosaccharomyces pombe; source RHEA
CL(10:0/14:1(11Z)/22:1(9Z)/24:1(9Z)) => 2-MLCL(10:0/0:0/22:1(9Z)/24:1(9Z)); enzyme: Cardiolipin-specific deacylase 1, mitochondrial; found in 2 microbes, among them Saccharomyces cerevisiae, Schizosaccharomyces pombe; source RHEA
CL(10:0/14:1(11Z)/22:1(9Z)/26:0) => 2-MLCL(10:0/0:0/22:1(9Z)/26:0); enzyme: Cardiolipin-specific deacylase 1, mitochondrial; found in 2 microbes, among them Saccharomyces cerevisiae, Schizosaccharomyces pombe; source RHEA
CL(10:0/14:1(11Z)/22:1(9Z)/26:1(11Z)) => 2-MLCL(10:0/0:0/22:1(9Z)/26:1(11Z)); enzyme: Cardiolipin-specific deacylase 1, mitochondrial; found in 2 microbes, among them Saccharomyces cerevisiae, Schizosaccharomyces pombe; source RHEA
CL(10:0/14:1(11Z)/23:1(11Z)/23:1(11Z)) => 2-MLCL(23:1(11Z)/23:1(11Z)/10:0/0:0); enzyme: Cardiolipin-specific deacylase 1, mitochondrial; found in 2 microbes, among them Saccharomyces cerevisiae, Schizosaccharomyces pombe; source RHEA
CL(10:0/14:1(11Z)/23:1(11Z)/23:1(9Z)) => 2-MLCL(23:1(11Z)/23:1(9Z)/10:0/0:0); enzyme: Cardiolipin-specific deacylase 1, mitochondrial; found in 2 microbes, among them Saccharomyces cerevisiae, Schizosaccharomyces pombe; source RHEA
CL(10:0/14:1(11Z)/23:1(11Z)/25:0) => 2-MLCL(10:0/0:0/23:1(11Z)/25:0); enzyme: Cardiolipin-specific deacylase 1, mitochondrial; found in 2 microbes, among them Saccharomyces cerevisiae, Schizosaccharomyces pombe; source RHEA
CL(10:0/14:1(11Z)/23:1(11Z)/25:1(11Z)) => 2-MLCL(10:0/0:0/23:1(11Z)/25:1(11Z)); enzyme: Cardiolipin-specific deacylase 1, mitochondrial; found in 2 microbes, among them Saccharomyces cerevisiae, Schizosaccharomyces pombe; source RHEA
CL(10:0/14:1(11Z)/23:1(11Z)/25:1(9Z)) => 2-MLCL(10:0/0:0/23:1(11Z)/25:1(9Z)); enzyme: Cardiolipin-specific deacylase 1, mitochondrial; found in 2 microbes, among them Saccharomyces cerevisiae, Schizosaccharomyces pombe; source RHEA
CL(10:0/14:1(11Z)/23:1(9Z)/23:1(11Z)) => 2-MLCL(23:1(9Z)/23:1(11Z)/10:0/0:0); enzyme: Cardiolipin-specific deacylase 1, mitochondrial; found in 2 microbes, among them Saccharomyces cerevisiae, Schizosaccharomyces pombe; source RHEA
CL(10:0/14:1(11Z)/23:1(9Z)/23:1(9Z)) => 2-MLCL(23:1(9Z)/23:1(9Z)/10:0/0:0); enzyme: Cardiolipin-specific deacylase 1, mitochondrial; found in 2 microbes, among them Saccharomyces cerevisiae, Schizosaccharomyces pombe; source RHEA
CL(10:0/14:1(11Z)/23:1(9Z)/25:0) => 2-MLCL(10:0/0:0/23:1(9Z)/25:0); enzyme: Cardiolipin-specific deacylase 1, mitochondrial; found in 2 microbes, among them Saccharomyces cerevisiae, Schizosaccharomyces pombe; source RHEA
CL(10:0/14:1(11Z)/23:1(9Z)/25:1(11Z)) => 2-MLCL(10:0/0:0/23:1(9Z)/25:1(11Z)); enzyme: Cardiolipin-specific deacylase 1, mitochondrial; found in 2 microbes, among them Saccharomyces cerevisiae, Schizosaccharomyces pombe; source RHEA
CL(10:0/14:1(11Z)/23:1(9Z)/25:1(9Z)) => 2-MLCL(10:0/0:0/23:1(9Z)/25:1(9Z)); enzyme: Cardiolipin-specific deacylase 1, mitochondrial; found in 2 microbes, among them Saccharomyces cerevisiae, Schizosaccharomyces pombe; source RHEA
CL(10:0/14:1(11Z)/24:0/24:0) => 2-MLCL(24:0/24:0/10:0/0:0); enzyme: Cardiolipin-specific deacylase 1, mitochondrial; found in 2 microbes, among them Saccharomyces cerevisiae, Schizosaccharomyces pombe; source RHEA
CL(10:0/14:1(11Z)/24:1(11Z)/24:0) => 2-MLCL(10:0/0:0/24:1(11Z)/24:0); enzyme: Cardiolipin-specific deacylase 1, mitochondrial; found in 2 microbes, among them Saccharomyces cerevisiae, Schizosaccharomyces pombe; source RHEA
CL(10:0/14:1(11Z)/24:1(11Z)/24:1(11Z)) => 2-MLCL(24:1(11Z)/24:1(11Z)/10:0/0:0); enzyme: Cardiolipin-specific deacylase 1, mitochondrial; found in 2 microbes, among them Saccharomyces cerevisiae, Schizosaccharomyces pombe; source RHEA
CL(10:0/14:1(11Z)/24:1(11Z)/24:1(9Z)) => 2-MLCL(24:1(11Z)/24:1(9Z)/10:0/0:0); enzyme: Cardiolipin-specific deacylase 1, mitochondrial; found in 2 microbes, among them Saccharomyces cerevisiae, Schizosaccharomyces pombe; source RHEA
CL(10:0/14:1(11Z)/24:1(9Z)/24:0) => 2-MLCL(10:0/0:0/24:1(9Z)/24:0); enzyme: Cardiolipin-specific deacylase 1, mitochondrial; found in 2 microbes, among them Saccharomyces cerevisiae, Schizosaccharomyces pombe; source RHEA
CL(10:0/14:1(11Z)/24:1(9Z)/24:1(11Z)) => 2-MLCL(24:1(9Z)/24:1(11Z)/10:0/0:0); enzyme: Cardiolipin-specific deacylase 1, mitochondrial; found in 2 microbes, among them Saccharomyces cerevisiae, Schizosaccharomyces pombe; source RHEA
CL(10:0/14:1(11Z)/24:1(9Z)/24:1(9Z)) => 2-MLCL(24:1(9Z)/24:1(9Z)/10:0/0:0); enzyme: Cardiolipin-specific deacylase 1, mitochondrial; found in 2 microbes, among them Saccharomyces cerevisiae, Schizosaccharomyces pombe; source RHEA
CL(10:0/14:1(9Z)/14:1(11Z)/22:0) => 2-MLCL(10:0/0:0/14:1(11Z)/22:0); enzyme: Cardiolipin-specific deacylase 1, mitochondrial; found in 2 microbes, among them Saccharomyces cerevisiae, Schizosaccharomyces pombe; source RHEA
CL(10:0/14:1(9Z)/14:1(11Z)/22:1(11Z)) => 2-MLCL(10:0/0:0/14:1(11Z)/22:1(11Z)); enzyme: Cardiolipin-specific deacylase 1, mitochondrial; found in 2 microbes, among them Saccharomyces cerevisiae, Schizosaccharomyces pombe; source RHEA
CL(10:0/14:1(9Z)/14:1(11Z)/22:1(9Z)) => 2-MLCL(10:0/0:0/14:1(11Z)/22:1(9Z)); enzyme: Cardiolipin-specific deacylase 1, mitochondrial; found in 2 microbes, among them Saccharomyces cerevisiae, Schizosaccharomyces pombe; source RHEA
CL(10:0/14:1(9Z)/14:1(11Z)/24:0) => 2-MLCL(10:0/0:0/14:1(11Z)/24:0); enzyme: Cardiolipin-specific deacylase 1, mitochondrial; found in 2 microbes, among them Saccharomyces cerevisiae, Schizosaccharomyces pombe; source RHEA
CL(10:0/14:1(9Z)/14:1(11Z)/24:1(11Z)) => 2-MLCL(10:0/0:0/14:1(11Z)/24:1(11Z)); enzyme: Cardiolipin-specific deacylase 1, mitochondrial; found in 2 microbes, among them Saccharomyces cerevisiae, Schizosaccharomyces pombe; source RHEA
CL(10:0/14:1(9Z)/14:1(11Z)/24:1(9Z)) => 2-MLCL(10:0/0:0/14:1(11Z)/24:1(9Z)); enzyme: Cardiolipin-specific deacylase 1, mitochondrial; found in 2 microbes, among them Saccharomyces cerevisiae, Schizosaccharomyces pombe; source RHEA
CL(10:0/14:1(9Z)/14:1(11Z)/26:0) => 2-MLCL(10:0/0:0/14:1(11Z)/26:0); enzyme: Cardiolipin-specific deacylase 1, mitochondrial; found in 2 microbes, among them Saccharomyces cerevisiae, Schizosaccharomyces pombe; source RHEA
CL(10:0/14:1(9Z)/14:1(11Z)/26:1(11Z)) => 2-MLCL(10:0/0:0/14:1(11Z)/26:1(11Z)); enzyme: Cardiolipin-specific deacylase 1, mitochondrial; found in 2 microbes, among them Saccharomyces cerevisiae, Schizosaccharomyces pombe; source RHEA
CL(10:0/14:1(9Z)/14:1(11Z)/28:0) => 2-MLCL(10:0/0:0/14:1(11Z)/28:0); enzyme: Cardiolipin-specific deacylase 1, mitochondrial; found in 2 microbes, among them Saccharomyces cerevisiae, Schizosaccharomyces pombe; source RHEA
CL(10:0/14:1(9Z)/14:1(11Z)/28:1(11Z)) => 2-MLCL(10:0/0:0/14:1(11Z)/28:1(11Z)); enzyme: Cardiolipin-specific deacylase 1, mitochondrial; found in 2 microbes, among them Saccharomyces cerevisiae, Schizosaccharomyces pombe; source RHEA
CL(10:0/14:1(9Z)/14:1(11Z)/30:0) => 2-MLCL(10:0/0:0/14:1(11Z)/30:0); enzyme: Cardiolipin-specific deacylase 1, mitochondrial; found in 2 microbes, among them Saccharomyces cerevisiae, Schizosaccharomyces pombe; source RHEA
CL(10:0/14:1(9Z)/14:1(9Z)/22:0) => 2-MLCL(10:0/0:0/14:1(9Z)/22:0); enzyme: Cardiolipin-specific deacylase 1, mitochondrial; found in 2 microbes, among them Saccharomyces cerevisiae, Schizosaccharomyces pombe; source RHEA
CL(10:0/14:1(9Z)/14:1(9Z)/22:1(11Z)) => 2-MLCL(10:0/0:0/14:1(9Z)/22:1(11Z)); enzyme: Cardiolipin-specific deacylase 1, mitochondrial; found in 2 microbes, among them Saccharomyces cerevisiae, Schizosaccharomyces pombe; source RHEA
CL(10:0/14:1(9Z)/14:1(9Z)/22:1(9Z)) => 2-MLCL(10:0/0:0/14:1(9Z)/22:1(9Z)); enzyme: Cardiolipin-specific deacylase 1, mitochondrial; found in 2 microbes, among them Saccharomyces cerevisiae, Schizosaccharomyces pombe; source RHEA
CL(10:0/14:1(9Z)/14:1(9Z)/24:0) => 2-MLCL(10:0/0:0/14:1(9Z)/24:0); enzyme: Cardiolipin-specific deacylase 1, mitochondrial; found in 2 microbes, among them Saccharomyces cerevisiae, Schizosaccharomyces pombe; source RHEA
CL(10:0/14:1(9Z)/14:1(9Z)/24:1(11Z)) => 2-MLCL(10:0/0:0/14:1(9Z)/24:1(11Z)); enzyme: Cardiolipin-specific deacylase 1, mitochondrial; found in 2 microbes, among them Saccharomyces cerevisiae, Schizosaccharomyces pombe; source RHEA
CL(10:0/14:1(9Z)/14:1(9Z)/24:1(9Z)) => 2-MLCL(10:0/0:0/14:1(9Z)/24:1(9Z)); enzyme: Cardiolipin-specific deacylase 1, mitochondrial; found in 2 microbes, among them Saccharomyces cerevisiae, Schizosaccharomyces pombe; source RHEA
CL(10:0/14:1(9Z)/14:1(9Z)/26:0) => 2-MLCL(10:0/0:0/14:1(9Z)/26:0); enzyme: Cardiolipin-specific deacylase 1, mitochondrial; found in 2 microbes, among them Saccharomyces cerevisiae, Schizosaccharomyces pombe; source RHEA
CL(10:0/14:1(9Z)/14:1(9Z)/26:1(11Z)) => 2-MLCL(10:0/0:0/14:1(9Z)/26:1(11Z)); enzyme: Cardiolipin-specific deacylase 1, mitochondrial; found in 2 microbes, among them Saccharomyces cerevisiae, Schizosaccharomyces pombe; source RHEA
CL(10:0/14:1(9Z)/14:1(9Z)/28:0) => 2-MLCL(10:0/0:0/14:1(9Z)/28:0); enzyme: Cardiolipin-specific deacylase 1, mitochondrial; found in 2 microbes, among them Saccharomyces cerevisiae, Schizosaccharomyces pombe; source RHEA
CL(10:0/14:1(9Z)/14:1(9Z)/28:1(11Z)) => 2-MLCL(10:0/0:0/14:1(9Z)/28:1(11Z)); enzyme: Cardiolipin-specific deacylase 1, mitochondrial; found in 2 microbes, among them Saccharomyces cerevisiae, Schizosaccharomyces pombe; source RHEA
CL(10:0/14:1(9Z)/14:1(9Z)/30:0) => 2-MLCL(10:0/0:0/14:1(9Z)/30:0); enzyme: Cardiolipin-specific deacylase 1, mitochondrial; found in 2 microbes, among them Saccharomyces cerevisiae, Schizosaccharomyces pombe; source RHEA
CL(10:0/14:1(9Z)/15:0/23:1(11Z)) => 2-MLCL(15:0/23:1(11Z)/10:0/0:0); enzyme: Cardiolipin-specific deacylase 1, mitochondrial; found in 2 microbes, among them Saccharomyces cerevisiae, Schizosaccharomyces pombe; source RHEA
CL(10:0/14:1(9Z)/15:0/23:1(9Z)) => 2-MLCL(15:0/23:1(9Z)/10:0/0:0); enzyme: Cardiolipin-specific deacylase 1, mitochondrial; found in 2 microbes, among them Saccharomyces cerevisiae, Schizosaccharomyces pombe; source RHEA
CL(10:0/14:1(9Z)/15:0/25:0) => 2-MLCL(10:0/0:0/15:0/25:0); enzyme: Cardiolipin-specific deacylase 1, mitochondrial; found in 2 microbes, among them Saccharomyces cerevisiae, Schizosaccharomyces pombe; source RHEA
CL(10:0/14:1(9Z)/15:0/25:1(11Z)) => 2-MLCL(10:0/0:0/15:0/25:1(11Z)); enzyme: Cardiolipin-specific deacylase 1, mitochondrial; found in 2 microbes, among them Saccharomyces cerevisiae, Schizosaccharomyces pombe; source RHEA
CL(10:0/14:1(9Z)/15:0/25:1(9Z)) => 2-MLCL(10:0/0:0/15:0/25:1(9Z)); enzyme: Cardiolipin-specific deacylase 1, mitochondrial; found in 2 microbes, among them Saccharomyces cerevisiae, Schizosaccharomyces pombe; source RHEA
CL(10:0/14:1(9Z)/15:0/27:0) => 2-MLCL(10:0/0:0/15:0/27:0); enzyme: Cardiolipin-specific deacylase 1, mitochondrial; found in 2 microbes, among them Saccharomyces cerevisiae, Schizosaccharomyces pombe; source RHEA
CL(10:0/14:1(9Z)/16:1(9Z)/20:1(11Z)) => 2-MLCL(10:0/0:0/16:1(9Z)/20:1(11Z)); enzyme: Cardiolipin-specific deacylase 1, mitochondrial; found in 2 microbes, among them Saccharomyces cerevisiae, Schizosaccharomyces pombe; source RHEA
CL(10:0/14:1(9Z)/16:1(9Z)/20:1(13Z)) => 2-MLCL(10:0/0:0/16:1(9Z)/20:1(13Z)); enzyme: Cardiolipin-specific deacylase 1, mitochondrial; found in 2 microbes, among them Saccharomyces cerevisiae, Schizosaccharomyces pombe; source RHEA
CL(10:0/14:1(9Z)/16:1(9Z)/22:0) => 2-MLCL(10:0/0:0/16:1(9Z)/22:0); enzyme: Cardiolipin-specific deacylase 1, mitochondrial; found in 2 microbes, among them Saccharomyces cerevisiae, Schizosaccharomyces pombe; source RHEA
CL(10:0/14:1(9Z)/16:1(9Z)/22:1(11Z)) => 2-MLCL(10:0/0:0/16:1(9Z)/22:1(11Z)); enzyme: Cardiolipin-specific deacylase 1, mitochondrial; found in 2 microbes, among them Saccharomyces cerevisiae, Schizosaccharomyces pombe; source RHEA
CL(10:0/14:1(9Z)/16:1(9Z)/22:1(9Z)) => 2-MLCL(10:0/0:0/16:1(9Z)/22:1(9Z)); enzyme: Cardiolipin-specific deacylase 1, mitochondrial; found in 2 microbes, among them Saccharomyces cerevisiae, Schizosaccharomyces pombe; source RHEA
CL(10:0/14:1(9Z)/16:1(9Z)/24:0) => 2-MLCL(10:0/0:0/16:1(9Z)/24:0); enzyme: Cardiolipin-specific deacylase 1, mitochondrial; found in 2 microbes, among them Saccharomyces cerevisiae, Schizosaccharomyces pombe; source RHEA
CL(10:0/14:1(9Z)/16:1(9Z)/24:1(11Z)) => 2-MLCL(10:0/0:0/16:1(9Z)/24:1(11Z)); enzyme: Cardiolipin-specific deacylase 1, mitochondrial; found in 2 microbes, among them Saccharomyces cerevisiae, Schizosaccharomyces pombe; source RHEA
CL(10:0/14:1(9Z)/16:1(9Z)/24:1(9Z)) => 2-MLCL(10:0/0:0/16:1(9Z)/24:1(9Z)); enzyme: Cardiolipin-specific deacylase 1, mitochondrial; found in 2 microbes, among them Saccharomyces cerevisiae, Schizosaccharomyces pombe; source RHEA
CL(10:0/14:1(9Z)/16:1(9Z)/26:0) => 2-MLCL(10:0/0:0/16:1(9Z)/26:0); enzyme: Cardiolipin-specific deacylase 1, mitochondrial; found in 2 microbes, among them Saccharomyces cerevisiae, Schizosaccharomyces pombe; source RHEA
CL(10:0/14:1(9Z)/16:1(9Z)/26:1(11Z)) => 2-MLCL(10:0/0:0/16:1(9Z)/26:1(11Z)); enzyme: Cardiolipin-specific deacylase 1, mitochondrial; found in 2 microbes, among them Saccharomyces cerevisiae, Schizosaccharomyces pombe; source RHEA
CL(10:0/14:1(9Z)/16:1(9Z)/28:0) => 2-MLCL(10:0/0:0/16:1(9Z)/28:0); enzyme: Cardiolipin-specific deacylase 1, mitochondrial; found in 2 microbes, among them Saccharomyces cerevisiae, Schizosaccharomyces pombe; source RHEA
CL(10:0/14:1(9Z)/16:1(9Z)/28:1(11Z)) => 2-MLCL(10:0/0:0/16:1(9Z)/28:1(11Z)); enzyme: Cardiolipin-specific deacylase 1, mitochondrial; found in 2 microbes, among them Saccharomyces cerevisiae, Schizosaccharomyces pombe; source RHEA
CL(10:0/14:1(9Z)/16:1(9Z)/30:0) => 2-MLCL(10:0/0:0/16:1(9Z)/30:0); enzyme: Cardiolipin-specific deacylase 1, mitochondrial; found in 2 microbes, among them Saccharomyces cerevisiae, Schizosaccharomyces pombe; source RHEA
CL(10:0/14:1(9Z)/18:0/18:0) => 2-MLCL(10:0/0:0/18:0/18:0); enzyme: Cardiolipin-specific deacylase 1, mitochondrial; found in 2 microbes, among them Saccharomyces cerevisiae, Schizosaccharomyces pombe; source RHEA
CL(10:0/14:1(9Z)/18:0/18:1(11Z)) => 2-MLCL(10:0/0:0/18:0/18:1(11Z)); enzyme: Cardiolipin-specific deacylase 1, mitochondrial; found in 2 microbes, among them Saccharomyces cerevisiae, Schizosaccharomyces pombe; source RHEA
CL(10:0/14:1(9Z)/18:0/18:1(9Z)) => 2-MLCL(10:0/0:0/18:0/18:1(9Z)); enzyme: Cardiolipin-specific deacylase 1, mitochondrial; found in 2 microbes, among them Saccharomyces cerevisiae, Schizosaccharomyces pombe; source RHEA
CL(10:0/14:1(9Z)/18:0/20:0) => 2-MLCL(10:0/0:0/18:0/20:0); enzyme: Cardiolipin-specific deacylase 1, mitochondrial; found in 2 microbes, among them Saccharomyces cerevisiae, Schizosaccharomyces pombe; source RHEA
CL(10:0/14:1(9Z)/18:0/20:1(11Z)) => 2-MLCL(10:0/0:0/18:0/20:1(11Z)); enzyme: Cardiolipin-specific deacylase 1, mitochondrial; found in 2 microbes, among them Saccharomyces cerevisiae, Schizosaccharomyces pombe; source RHEA
CL(10:0/14:1(9Z)/18:0/20:1(13Z)) => 2-MLCL(10:0/0:0/18:0/20:1(13Z)); enzyme: Cardiolipin-specific deacylase 1, mitochondrial; found in 2 microbes, among them Saccharomyces cerevisiae, Schizosaccharomyces pombe; source RHEA
CL(10:0/14:1(9Z)/18:0/22:0) => 2-MLCL(10:0/0:0/18:0/22:0); enzyme: Cardiolipin-specific deacylase 1, mitochondrial; found in 2 microbes, among them Saccharomyces cerevisiae, Schizosaccharomyces pombe; source RHEA
CL(10:0/14:1(9Z)/18:0/22:1(11Z)) => 2-MLCL(10:0/0:0/18:0/22:1(11Z)); enzyme: Cardiolipin-specific deacylase 1, mitochondrial; found in 2 microbes, among them Saccharomyces cerevisiae, Schizosaccharomyces pombe; source RHEA
CL(10:0/14:1(9Z)/18:0/22:1(9Z)) => 2-MLCL(10:0/0:0/18:0/22:1(9Z)); enzyme: Cardiolipin-specific deacylase 1, mitochondrial; found in 2 microbes, among them Saccharomyces cerevisiae, Schizosaccharomyces pombe; source RHEA
CL(10:0/14:1(9Z)/18:0/24:0) => 2-MLCL(10:0/0:0/18:0/24:0); enzyme: Cardiolipin-specific deacylase 1, mitochondrial; found in 2 microbes, among them Saccharomyces cerevisiae, Schizosaccharomyces pombe; source RHEA

Reaction type: Deacylation